YNCG0025C (SGD:S000006725)
Organism: Saccharomyces cerevisiae S288C
Type: Gene Ontology causal activity model

Annotated activities:
- YNCG0025C acts in regulation of translation in response to stress [direct assay: PMID 27609601]
- YNCG0025C acts in translational elongation [curator inference: PMID 9023104]
- YNCG0025C has ribosome binding [direct assay: PMID 27609601]
- YNCG0025C has translation repressor activity [direct assay: PMID 27609601]
- YNCG0025C has triplet codon-amino acid adaptor activity [match to sequence model: PMID 9023104]
Other statements:
- YNCG0025C (located in cytosol) [curator inference: PMID 9023104]